Category: Mood Disorders
Organism: Homo sapiens
Source: DisGeNet, disease

Members (182):
- ABCG1, ABO, ADCY3, ADCY7, ADCY8, ADORA2A, ADRA1B, ADRA2A, ADRA2C, ADRB1, AKT1, ANK3, AR, ARRB2, ATP2A2, AVPR1B, BDNF, BMAL1, BSCL2, CACNA1C, CACNA1D, CHRM2, CHRM3, CLOCK, COMT, CREB1, CRH, CRHBP, CRHR1, CRHR2, CRTC1, CRYZ, CYP2D6, DAO, DAOA, DBH, DCTN1, DISC1, DLG3, DLG4, DNMT1, DNMT3B, DRD2, DRD3, DRD4, DTNBP1, DUSP6, EDN1, ESR1, FAAH
- FEV, FGF2, FKBP5, FMR1, FOSB, FTO, FZD3, GABRA1, GABRA5, GABRA6, GABRB2, GABRD, GAD1, GAD2, GAL, GAP43, GCH1, GLUL, GNB3, GPR50, GPRC5D, GRIK2, GRIN2A, GRM2, GRM3, GSK3B, HCN4, HCRTR1, HDAC1, HDAC2, HDAC4, HES6, HIF1A, HP, HPGDS, HSP90AA1, HSPA4, HTR1A, HTR1B, HTR2A, HTR2C, HTR3A, HTR4, HTR5A, HTR6, HTR7, HTT, IL1RN, IL9R, IMPA2
- KAT2B, KCNK9, KCTD12, LDHA, MAGEL2, MAOA, MAOB, MAP2, MCHR1, MTHFR, MYO5B, NCAM1, NFKB1, NPY, NPY2R, NQO1, NR3C1, NTF3, NTRK2, NTRK3, NTS, NTSR1, OPRK1, OXT, P2RX7, PAWR, PDYN, PFKFB3, PFKL, PLA2G1B, PMCH, PNOC, POLG, PPARG, PRL, PRNP, PROK2, PROKR2, PTGS2, RARA, RELN, RGS6, RNPS1, S100A10, S100B, SAT1, SERPINA1, SERTAD1, SIGMAR1, SIRT1
- SIRT2, SLC12A5, SLC1A2, SLC5A7, SLC6A2, SLC6A3, SLC6A4, SMOX, SMS, SPR, SST, SSTR3, TAC1, TACR1, TBC1D25, TBX1, TGFB1, TGOLN2, TH, TIMELESS, TNF, TNFSF13B, TPH1, TPH2, TSNAX, TSPAN8, VEGFA, VGF, VIP, VPS13A, WFS1, ZNF804A